Ortholog: LEE-encoded effector EspF
KEGG ortholog K12786
Symbol: espF

[Pathways]
Pathogenic Escherichia coli infection (map05130)

[Modules]
EHEC/EPEC pathogenicity signature, T3SS and effectors (M00542)

[Networks]
Pathogenic Escherichia coli (nt06180)
Apoptosis (nt06524)
Escherichia EspF to intrinsic apoptotic pathway (N00939)
Escherichia EspF to Tight junction-Actin signaling pathway (N01288)

[References]
Ritchie JM et al. EspFU, a type III-translocated effector of actin assembly, fosters epithelial association and late-stage intestinal colonization by E. coli O157:H7. Cell Microbiol 10:836-47 (2008) doi:10.1111/j.1462-5822.2007.01087.x
